SCAMP3 (Homo sapiens): relations recorded in Comparative Toxicogenomics Database
Pathway Commons computed the links between genes from records about chemicals. Many just mean that two genes share a chemical or a treatment in the cited papers.

SCAMP3 has its expression controlled by FGF2 [PMID 37664457].
SCAMP3 is affected by 4,4'-sulfonyldiphenol [PMID 34186270]; 5-fluorouracil [PMID 16391804]; FR900359 [PMID 37730182]; Selenium [PMID 19244175]; Vitamin E [PMID 19244175]; acrolein [PMID 32699268]; aflatoxin B1 [PMID 27153756]; alpha-pinene [PMID 32699268]; benzo[a]pyrene [PMID 27901495]; bisphenol A [PMID 25047013, 30816183, 31629898, 32528016, 34186270]; bisphenol F [PMID 34186270]; caffeine [PMID 35688186]; irinotecan [PMID 16391804]; ivermectin [PMID 32959892]; ozone [PMID 32699268]; phenol red [PMID 31629898]; polycyclic arene [PMID 30753342]; sunitinib [PMID 31533062]; valproic acid [PMID 25979313]; volatile organic compound [PMID 32699268].